Caption: Model depicting the role of C18ORF32 in secretory autophagy-mediated lipid droplet clearance. C18ORF32 localizes to the surface of lipid droplets (LDs) via its N-terminal amphipathic helix, which contains both hydrophobic and amphiphilic regions. Its intrinsically disordered C-terminal region interacts with the coiled-coil region of SEC22B, localized on secretory autophagosomes (sAVs). This interaction facilitates the docking and fusion of lipid droplets with secretory autophagosomes. C18ORF32 mediates the recruitment and delivery of LDs into sAVs as cargo, which are subsequently secreted via the secretory autophagy pathway
Paper: C18ORF32 modulates lipid droplet secretion via secretory autophagy and restrains hepatic steatosis in vivo. Abhishek Kumar, et al. Cell Commun Signal. 2026;24(NA). PMC12797721, F8
Pathway figure: Model depicting the role of C18ORF32 in secretory autophagy-mediated lipid droplet clearance
